A KEGG ortholog group

This ortholog is Straboviridae RNA polymerase ADP-ribosylase.
KEGG ortholog K26720
